Organism: Bacillus subtilis 168
Source: SubtiWiki functional category

Genes and their functions:
- adaA (BSU_01810): adaptive response to alkylative DNA damage
   product: trigger enzyme
   reaction: methylphosphotriester deoxyribonucleoside in DNA + L-cysteinyl-[protein] => deoxyribonucleotide in DNA + H+ + S-methyl-L-cysteinyl-[protein] (according to UniProt)
- birA (BSU_22440): regulation of biotin synthesis, addition of biotin to proteins
   product: trigger enzyme
   EC: 6.3.4.15
   reaction: transcriptional repressor of the bioW-bioA-bioF-bioD-bioB-bioI-ytbQ operon [PMID 8763940, 8892842] '; ATP + biotin + L-lysyl-[protein] => AMP + diphosphate + H+ + N6-biotinyl-L-lysyl-[protein] (according to UniProt)
   effectors: biotinoyl-5'-AMP acts as co-repressor for DNA binding [PMID 28466579]
   localization: cytoplasm (according to Swiss-Prot)
   essential: yes

This is the category Trigger enzymes that act directly as transcription factors by binding DNA

Parent categories: Information processing > Regulation of gene expression > Trigger enzyme
